ENPP1 (Homo sapiens): relations recorded in KEGG
The pairs below are inferred automatically from reactions and complexes. Any citations are for those, not for the pair itself.

ENPP1 catalyses a step that follows the step catalysed by CA1; GPD2 [PMID 1924964, 2009071, 2884217, 3741411, 6884990, 7341659 and 5 more]; HMOX1; HMOX2; L2HGDH.
ENPP1 catalyses a step that precedes the step catalysed by ACSS2 [PMID 3741411, 6884990, 10843999, 10884298, 12239217, 12543708 and 2 more]; ADPGK; CARNS1; STS.